Organism: Homo sapiens
Source: PhosphoSitePlus regulatory sites

Modified sites with a known effect (1):
- Y80 phosphorylation: LAGKRHRyRVLSSCP | domain RNA_polI_A34 | function: molecular association, regulation | process: transcription, induced; transcription, altered | protein binding: CD3E (disrupted) | note: Y80 phosphorylation is associated with an initiation-competent  Pol1B complex. | PMID 10373416; 16809778

Protein: POLR1G (RNA polymerase I subunit G)
Protein type: Nucleolus; Transcription initiation complex
UniProt: O15446
